A KEGG ortholog group

Pathways
- Two-component system (map02020)

Functional classification
- KEGG Orthology (KO) > Brite Hierarchies > Protein families: metabolism > Protein kinases
- KEGG Orthology (KO) > Brite Hierarchies > Protein families: signaling and cellular processes > Two-component system
- Enzymes > 2. Transferases > 2.7  Transferring phosphorus-containing groups > 2.7.13  Protein-histidine kinases > 2.7.13.3  histidine kinase
- Protein kinases > Histidine kinases > OmpR family
- Two-component system > OmpR family > PhoR-PhoB (phosphate starvation response)

The ortholog described above: two-component system, OmpR family, phosphate regulon sensor histidine kinase PhoR
KEGG ortholog K07636
Symbol: phoR
EC: 2.7.13.3

Genes in model organisms
- Escherichia coli K-12 MG1655: phoR
- Bacillus subtilis subsp. subtilis 168: phoR
- Pseudomonas aeruginosa PAO1: phoR
- Synechocystis sp. PCC 6803: sphS

Cross-references
- COG: COG0642
- GO: 0000155

References
- Bisicchia P et al. Peptidoglycan metabolism is controlled by the WalRK (YycFG) and PhoPR two-component systems in phosphate-limited Bacillus subtilis cells. Mol Microbiol 75:972-89 (2010) doi:10.1111/j.1365-2958.2009.07036.x
- Hirani TA et al. Characterization of a two-component signal transduction system involved in the induction of alkaline phosphatase under phosphate-limiting conditions in Synechocystis sp. PCC 6803. Plant Mol Biol 45:133-44 (2001) PMID:11289505 [Synechocystis]
- Abdel-Fattah WR et al. Bacillus subtilis phosphorylated PhoP: direct activation of the E(sigma)A- and repression of the E(sigma)E-responsive phoB-PS+V promoters during pho response. J Bacteriol 187:5166-78 (2005) PMID:16030210 [Bacillus]
